Olfr8 (MGI:MGI:107174)
GO-CAM causal activity model. Organism: Mus musculus.

Annotated activities:
- Or7a42 acts causally upstream of or within sensory perception of smell [sequence alignment: PMID 14611657]
- Or7a42 acts causally upstream of or within G protein-coupled receptor signaling pathway [sequence alignment: PMID 14611657]
- Or7a42 has olfactory receptor activity [sequence alignment: PMID 14611657]
Other statements:
- Or7a42 (located in membrane) [sequence alignment: PMID 14611657]